Caption: In vitro reconstitution of the β‐oxidation pathway for the biosynthesis of 1. i) Mixed standards. ii) The CoA ligation reaction of 2 mediated by PbACL75 for 1 h. iii) The finished reaction (ii) followed by the addition of acyl‐CoA oxidase PbACOX323, converting 2‐CoA to 5‐CoA. iv) The finished reaction (iii) followed by the addition of peroxisomal 2,4‐trans‐dienoyl‐CoA reductase PbDECR799, leading to the production of 9‐CoA. v) The finished reaction (iv) followed by the addition of enoyl‐CoA isomerase PbECI1007, isomerizing 9‐CoA to 10‐CoA. vi) The finished reaction (v) followed by the addition of hydratase‐dehydrogenase enzyme PbECHD1071, resulting in the installation of the 3‐keto group of 8‐CoA. vii) The finished reaction (vi) followed by the addition of 3‐ketoacyl‐CoA thiolase PbKT298 leading to the detection of the two carbon‐shorter product 6‐CoA together with acetyl‐CoA (see Figure S41, Supporting Information). The production of 6 might be resulted from spontaneous hydrolysis of 6‐CoA. viii) One‐pot reaction including the 6 peroxisomal enzymes (5 µm each) and 2 for 3 h. ix) Further addition of PbACOX323, PbECHD1071, and PbKT298 (5 µm each) into the one‐pot reaction mixture of (viii) for another 3 h. x) Introduction of hydrolase MpaH’ into the reaction mixture (ix), resulting in the production of 1
Paper: Enhancing the β‐Oxidation‐Like Pathway for the Optimal Production of the Immunosuppressant Mycophenolic Acid. Baoqiang Fan, et al. Adv Sci (Weinh). 2025 Nov;12(41). PMC12591190, F2
Pathway figure: In vitro reconstitution of the B‐oxidation pathway for the biosynthesis of 1
